Antimicrobials (part 2 of 2)
KEGG BRITE hierarchy br08307

[Antibacterials]
    D00869 Spectinomycin hydrochloride (USP)
    D07897 Enviomycin (INN)
    D03278 Enviomycin sulfate (JP19)
    D07607 Capreomycin (INN)
    D00135 Capreomycin sulfate (JAN/USP)
    D05140 Framycetin (INN)
    D07994 Framycetin sulfate
    D07840 Dihydrostreptomycin (INN)
    D02512 Dihydrostreptomycin sulfate (USP)
    D08219 Micronomicin (DCF)
    D01821 Micronomicin sulfate (JP19)
    D07467 Paromomycin (INN)
    D00868 Paromomycin sulfate (JAN/USP)
    D09394 Fidaxomicin (JAN/USAN)
    D07470 Astromicin (INN)
    D01881 Astromicin sulfate (JAN/USAN)
    D02322 Apramycin (USAN/INN)
    D05629 Propikacin (USAN)
    D06254 Trospectomycin sulfate (USAN)
    D03104 Betamicin sulfate (USAN)
    D03190 Butikacin (USAN/INN)
    D05128 Nebramycin (USAN)
    D05425 Pentisomicin (USAN/INN)
    D02270 Viomycin sulfate (JAN)
    D11178 Tobramycin and dexamethasone
    D12133 Loteprednol etabonate and tobramycin
    D04773 Betamethasone valerate and gentamicin sulfate (JP19)
    D02531 Bacitracin zinc, neomycin sulfate and polymixin B sulfate
    D12134 Neomycin, polymyxin B sulfate, bacitracin zinc and hydrocortisone
    D12135 Neomycin sulfate, polymyxin B sulfate and gramicidin
    D04246 Fradiomycin sulfate and betamethasone sodium phosphate
    D04250 Fradiomycin sulfate and methylprednisolone
    D04753 Chloramphenicol, fradiomycin sulfate and prednisolone
    D04755 Bacitracin and fradiomycin sulfate
    D04756 Fradiomycin sulfate and trypsin, crystallized
    D04769 Fradiomycin sulfate and prednisolone
    D04795 Fradiomycin sulfate and fluocinolone acetonide
    D04796 Fradiomycin sulfate and betamethasone valerate
  Tetracycline
    D03680 Demeclocycline (USP)
    D00290 Demeclocycline hydrochloride (USP)
    D07876 Doxycycline (INN)
    D00307 Doxycycline (USP)
    D02129 Doxycycline hyclate (USP)
    D03903 Doxycycline calcium (USP)
    D03904 Doxycycline fosfatex (USAN)
    D07877 Doxycycline hydrochloride
    D07689 Chlortetracycline (INN)
    D02255 Chlortetracycline hydrochloride (JAN/USP)
    D03477 Chlortetracycline bisulfate (USP)
    D06884 Lymecycline (INN)
    D04972 Methacycline (USAN)
    D00849 Methacycline hydrochloride (JAN/USP)
    D00205 Oxytetracycline (JAN/USP/INN)
    D01596 Oxytetracycline hydrochloride (JP19/USP)
    D05322 Oxytetracycline calcium (USP)
    D00201 Tetracycline (JAN/USP/INN)
    D02122 Tetracycline hydrochloride (JP19/USP)
    D06098 Tetracycline metaphosphate (JAN)
    D05045 Minocycline (USAN/INN)
    D00850 Minocycline hydrochloride (JP19/USP)
    D02282 Rolitetracycline (JAN/USAN/INN)
    D01486 Rolitetracycline nitrate (JAN/USAN)
    D07233 Penimepicycline (INN)
    D06885 Clomocycline (INN)
    D01079 Tigecycline (JAN/USP)
    D10369 Eravacycline (USAN/INN)
    D10421 Eravacycline dihydrochloride (USAN)
    D10666 Sarecycline (USAN/INN)
    D10667 Sarecycline hydrochloride (USAN)
    D09647 Omadacycline (USAN)
    D09940 Omadacycline tosylate (USAN)
    D02476 Meclocycline (USAN/INN)
    D02477 Meclocycline sulfosalicylate (USP)
    D04030 Epitetracycline hydrochloride (USP)
    D02899 Amicycline (USAN/INN)
    D03451 Cetocycline hydrochloride (USAN)
    D03681 Demecycline (USAN/INN)
    D05184 Nitrocycline (USAN/INN)
    D05796 Sancycline (USAN/INN)
    D04775 Tetracycline hydrochloride and hydrocortisone acetate
    D04865 Tetracycline hydrochloride and Epidihydrocholesterin
    D10245 Bismuth subcitrate, tetracycline and metronidazole
    D02144 Oxytetracycline hydrochloride and polymixin B sulfate
    D04776 Oxytetracycline hydrochloride and hydrocortisone
  Macrolide
    D00140 Erythromycin (JP19/USP/INN)
    D00851 Erythromycin estolate (USP)
    D01361 Erythromycin ethylsuccinate (JP19/USP)
    D02009 Erythromycin lactobionate (JP19/USP)
    D02184 Erythromycin stearate (JP19/USP)
    D02523 Erythromycin acistrate (USAN)
    D02524 Erythromycin gluceptate (USP)
    D02525 Erythromycin propionate (USAN)
    D04054 Erythromycin salnacedin (USAN)
    D07909 Erythromycin thiocyanate
    D07910 Erythromycin stinoprate (INN)
    D03098 Berythromycin (USAN/INN)
    D05908 Spiramycin (JAN/USAN/INN)
    D02420 Acetylspiramycin (JP19)
    D08527 Spiramycin adipate
    D08528 Spiramycin embonate
    D01339 Midecamycin (JP19/INN)
    D01636 Midecamycin acetate (JP19)
    D02186 Oleandomycin phosphate (JAN)
    D01710 Roxithromycin (JP19/USAN/INN)
    D01235 Josamycin (JP19/USAN/INN)
    D05351 Josamycin propionate (JP19)
    D01322 Troleandomycin (USAN/INN)
    D00276 Clarithromycin (JP19/USP/INN)
    D07710 Clarithromycin lactobionate
    D07486 Azithromycin (INN)
    D02134 Azithromycin hydrate (JP19)
    D06390 Azithromycin (USP)
    D01897 Rokitamycin (JAN/INN)
    D03865 Dirithromycin (USP/INN)
    D07242 Flurithromycin (INN)
    D01078 Telithromycin (JAN/USAN/INN)
    D09965 Solithromycin (JAN/USAN)
    D02269 Kitasamycin (JP19/USAN)
    D01614 Acetylkitasamycin (JP19)
    D02000 Kitasamycin tartrate (JP19)
    D02492 Tilmicosin (USP/INN)
    D02493 Tilmicosin phosphate (USAN)
    D02490 Tylosin (USP/INN)
    D09809 Tylosin acetate isovalerte (JAN)
    D10033 Tylosin tartrate (USP)
    D10032 Tylvalosin (USAN/INN)
    D10034 Tylvalosin tartrate (USAN)
    D05757 Rosaramicin (USAN/INN)
    D05758 Rosaramicin butyrate (USAN)
    D05760 Rosaramicin sodium phosphate (USAN)
    D05759 Rosaramicin propionate (USAN)
    D05761 Rosaramicin stearate (USAN)
    D02391 Cethromycin (USAN/INN)
    D05811 Sedecamycin (USAN/INN)
    D06598 Gamithromycin (USAN/INN)
    D09642 Modithromycin (USAN/INN)
    D04725 Lexithromycin (USAN/INN)
    D04896 Megalomicin potassium phosphate (USAN)
    D05153 Neutramycin (USAN)
    D05713 Relomycin (USAN/INN)
    D05717 Repromicin (USAN/INN)
    D06258 Tulathromycin (JAN/USAN/INN)
    D13243 Nafithromycin (INN)
    D04099 Erythromycin lactobionate and colistin sodium methanesulfonate
  Lincosamide
    D00277 Clindamycin (USAN/INN)
    D01073 Clindamycin phosphate (JP19/USP)
    D01990 Clindamycin palmitate hydrochloride (JAN/USP)
    D02132 Clindamycin hydrochloride (JP19/USP)
    D10531 Clindamycin phosphate hydrate (JAN)
    D00223 Lincomycin (USAN/INN)
    D02346 Lincomycin hydrochloride hydrate (JP19/USP)
    D08391 Pirlimycin (INN)
    D05501 Pirlimycin hydrochloride (USAN)
    D05049 Mirincamycin hydrochloride (USAN)
  Streptogramin
    D06311 Virginiamycin (USAN/INN)
    D00852 Quinupristin (JAN/USAN/INN)
    D00853 Dalfopristin (JAN/USAN/INN)
    D00854 Quinupristin and dalfopristin
  Amphenicol
    D00104 Chloramphenicol (JP19/USP/INN)
    D01072 Chloramphenicol palmitate (JP19/USP)
    D02185 Chloramphenicol sodium succinate (JP19/USP)
    D07674 Chloramphenicol stearate
    D07675 Chloramphenicol succinate
    D03461 Chloramphenicol pantothenate complex (USAN/INN)
    D01407 Thiamphenicol (JAN/USAN/INN)
    D08582 Thiamphenicol glycinate acetylcysteinate
    D08583 Thiamphenicol aminoacetate hydrochloride (JAN)
    D07411 Azidamfenicol (INN/BAN/DCF)
    D03452 Cetophenicol (USAN)
    D04194 Florfenicol (USAN/INN)
    D05687 Racephenicol (USAN/INN)
    D04106 Chloramphenicol and colistin sodium methanesulfonate (JP19)
  Pleuromutilin
    D11631 Lefamulin (USAN/INN)
    D11632 Lefamulin acetate (USAN)
    D05720 Retapamulin (USAN/INN)
    D06127 Tiamulin (USP/INN)
    D06128 Tiamulin fumarate (USP)
    D08665 Valnemulin (INN)
    D08666 Valnemulin hydrochloride (BAN)
  Oxazolidinone
    D00947 Linezolid (JAN/USAN/INN)
    D09685 Tedizolid (USAN/INN)
    D09686 Tedizolid phosphate (JAN/USAN)
    D04017 Eperezolid (USAN/INN)
    D09369 Radezolid (USAN/INN)
    D09370 Radezolid hydrochloride (USAN)
    D11297 Contezolid (USAN/INN)
    D11298 Contezolid acefosamil (USAN)
    D10167 Sutezolid (USAN/INN)
    D11207 Cadazolid (USAN/INN)
  Other protein biosynthesis inhibitor
    D04281 Fusidic acid (USAN/INN)
    D00213 Fusidate sodium (USAN)
    D08000 Diethanolamine fusidate
    D08003 Fusidic acid hemihydrate
    D01076 Mupirocin (USP/INN)
    D02195 Mupirocin calcium (USP)
    D09324 Bederocin (USAN/INN)
    D04119 Evernimicin (USAN/INN)
    D05653 Puromycin (USAN)
    D05655 Puromycin hydrochloride (USAN)
Folic acid biosynthesis inhibitor
  Short-acting sulfonamide
    D01526 Sulfisomidine (JAN)
    D00870 Sulfamethizole (JP19/USP/INN)
    D02436 Sulfamethazine (USP)
    D08539 Sulfadimidine sodium
    D02434 Sulfapyridine (USP/INN)
    D00450 Sulfisoxazole (JP19/USP)
    D05956 Sulfisoxazole acetyl (USP)
    D05957 Sulfisoxazole diolamine (USAN)
    D08543 Sulfanilamide (INN)
    D01047 Sulfathiazole (USP/INN)
    D07239 Sulfathiourea (INN)
    D02440 Phthalylsulfathiazole (INN)
    D02437 Sulfaguanidine (INN)
    D07060 Succinylsulfathiazole (INN)
    D02447 Succinylsulfathiazole
    D05947 Sulfacetamide (USP/INN)
    D00871 Sulfacetamide sodium (USP)
  Intermediate-acting sulfonamide
    D00447 Sulfamethoxazole (JP19/USP/INN)
    D01601 Acetylsulfamethoxazole (JAN)
    D00587 Sulfadiazine (JAN/USP/INN)
    D00433 Sulfadiazine, silver (USP)
    D05949 Sulfadiazine sodium (USP)
    D02516 Sulfamoxole (USAN/INN)
    D00285 Co-Trimoxazole (BAN)
  Other sulfonamide
    D02351 Mafenide (USAN/INN)
    D01166 Mafenide acetate (JAN/USP)
    D04815 Homosulfamine
    D01127 Sulfatolamide (JAN/INN)
    D05948 Sulfachlorpyridazine (USP/INN)
    D07412 Sulfadicramide (INN)
    D05952 Sulfaquinoxaline (USP/INN)
  Long-acting sulfonamide
    D01142 Sulfadimethoxine (JAN/USP)
    D08538 Sulfadimethoxine sodium (USP)
    D01216 Sulfalene (USAN)
    D02450 Sulfametomidine (JAN)
    D02517 Sulfameter (USAN)
    D02439 Sulfamethoxypyridazine (INN)
    D08540 Sulfamethoxypyridazine sodium salt
    D07240 Sulfaperin (INN)
    D02435 Sulfamerazine (INN)
    D01954 Sulfaphenazole (JAN/INN)
    D07241 Sulfamazone (INN)
    D01141 Sulfamonomethoxine (JAN/USAN/INN)
    D02001 Sulfamonomethoxine sodium (JAN)
    D05023 Sulfamonomethoxine hydrate (JP19)
    D00580 Sulfadoxine (JAN/USP/INN)
  Trimethoprim
    D00145 Trimethoprim (JAN/USP/INN)
    D06236 Trimethoprim sulfate (USP)
    D08644 Trimethoprim lactate
    D11085 Trimethoprim hydrochloride
    D07238 Brodimoprim (INN)
    D08337 Iclaprim (USAN/INN)
    D08563 Iclaprim mesylate (USAN)
    D05005 Metioprim (USAN/INN)
    D05273 Ormetoprim (USAN/INN)
    D06097 Tetroxoprim (USAN/INN)
  Aminosalicylic acid
    D00162 Aminosalicylic acid (USP)
    D00875 Aminosalicylate sodium (USP)
    D05460 Phenyl aminosalicylate (USAN)
    D03368 Calcium para-aminosalicylate (JP19)
    D01643 Aluminoparaaminosalicylate calcium hydrate (JAN)
  Diaminodiphenyl sulfone
    D00592 Dapsone (USP)
    D02520 Glucosulfone (INN)
Nucleic acid synthesis inhibitor
  Fluoroquinolone
    D00453 Ofloxacin (JP19/USP/INN)
    D08291 Ofloxacin hydrochloride
    D00186 Ciprofloxacin (JP19/USP/INN)
    D02216 Ciprofloxacin hydrochloride (USP)
    D07702 Ciprofloxacin lactate
    D10822 Ciprofloxacin hydrate (JAN)
    D02306 Pefloxacin (USAN/INN)
    D02307 Pefloxacin mesylate (USAN)
    D00310 Enoxacin (USAN/INN)
    D05461 Enoxacin hydrate (JP19)
    D02469 Temafloxacin hydrochloride (JAN/USAN)
    D00210 Norfloxacin (JP19/USP/INN)
    D08287 Norfloxacin nicotinate
    D02318 Lomefloxacin (USAN)
    D00873 Lomefloxacin hydrochloride (JAN/USAN)
    D02541 Lomefloxacin mesylate (USAN)
    D01716 Fleroxacin (JAN/USAN/INN)
    D00590 Sparfloxacin (JAN/USAN/INN)
    D02474 Rufloxacin (INN)
    D08496 Rufloxacin hydrochloride
    D02178 Grepafloxacin hydrochloride (JAN/USAN)
    D08120 Levofloxacin (INN)
    D00588 Levofloxacin (USP)
    D08654 Trovafloxacin (INN)
    D02123 Trovafloxacin mesylate (USAN)
    D08237 Moxifloxacin (INN)
    D00874 Moxifloxacin hydrochloride (JAN/USP)
    D08012 Gemifloxacin (INN)
    D02471 Gemifloxacin mesylate (USAN)
    D08011 Gatifloxacin (INN)
    D00589 Gatifloxacin (USAN)
    D01144 Prulifloxacin (JAN/INN)
    D01153 Pazufloxacin (JAN/INN)
    D05382 Pazufloxacin mesilate (JP19)
    D02540 Garenoxacin mesylate (USAN)
    D02475 Sitafloxacin (USAN)
    D02317 Tosufloxacin (USAN)
    D01996 Tosufloxacin tosylate hydrate (JP19)
    D09330 Delafloxacin (USAN)
    D09331 Delafloxacin meglumine (USAN)
    D11933 Levonadifloxacin (INN)
    D10772 Lascufloxacin hydrochloride (JAN)
    D01147 Nadifloxacin (JAN/INN)
    D08872 Besifloxacin hydrochloride (USAN)
    D02473 Enrofloxacin (USP/INN)
    D08156 Marbofloxacin (USP/INN)
    D08299 Orbifloxacin (USP/INN)
    D10575 Finafloxacin (INN)
    D07562 Alatrofloxacin (INN)
    D02470 Alatrofloxacin mesylate (USAN)
    D08506 Sarafloxacin (INN)
    D05802 Sarafloxacin hydrochloride (USAN)
    D02902 Amifloxacin (USAN/INN)
    D02903 Amifloxacin mesylate (USAN)
    D07774 Danofloxacin (INN)
    D03646 Danofloxacin mesylate (USAN)
    D07828 Difloxacin (INN)
    D03810 Difloxacin hydrochloride (USAN)
    D10435 Acorafloxacin (USAN/INN)
    D10544 Acorafloxacin hydrochloride (USAN)
    D02463 Balofloxacin hydrate (JAN)
    D02539 Clinafloxacin hydrochloride (USAN)
    D03118 Binfloxacin (USAN/INN)
    D04485 Ibafloxacin (USAN/INN)
    D05605 Premafloxacin (USAN/INN)
    D09782 Cadrofloxacin hydrochloride (JAN)
    D09840 Olamufloxacin mesilate (JAN)
    D01209 Novobiocin sodium (JAN/USP)
    D11726 Zoliflodacin (USAN/INN)
    D11582 Ciprofloxacin hydrochloride and hydrocortisone
  Other quinolone
    D02305 Rosoxacin (USAN/INN)
    D00183 Nalidixic acid (JP19/USP/INN)
    D05110 Nalidixate sodium (USAN)
    D01431 Piromidic acid (JAN/INN)
    D08379 Pipemidic acid (INN)
    D01531 Pipemidic acid hydrate (JP19)
    D02301 Oxolinic acid (USAN/INN)
    D00872 Cinoxacin (JP19/USP/INN)
    D02302 Flumequine (USAN/INN)
    D09544 Ozenoxacin (JAN/USAN/INN)
    D02303 Miloxacin (INN)
    D02468 Tioxacin (INN)
    D02467 Droxacin sodium (USAN)
    D08292 Olaquindox (INN)
    D02333 Coumermycin (USAN)
    D03599 Coumermycin sodium (USAN)
  Rifamycin
    D00211 Rifampin (USP)
    D08479 Rifampicin sodium
    D02549 Rifamycin (USAN/INN)
    D08480 Rifamycin sodium (USAN)
    D00424 Rifabutin (JAN/USP/INN)
    D00879 Rifapentine (USAN/INN)
    D02554 Rifaximin (JAN/USAN/INN)
    D02550 Rifalazil (USAN/INN)
    D02551 Rifametane (USAN/INN)
    D02552 Rifamexil (USAN/INN)
    D02553 Rifamide (USAN)
    D11578 Rifampin and isoniazid
    D10210 Rifampin, isoniazid and pyrazinamide
  DNA replication inhibitor
    D00278 Clofazimine (JAN/USP/INN)
    D10878 Gepotidacin (USAN/INN)
    D10879 Gepotidacin mesylate (USAN)
Cell membrane function inhibitor
  Polypeptide
    D07746 Colistin (INN)
    D02049 Colistimethate sodium (USP)
    D02138 Colistin sulfate (JP19/USP)
    D08401 Polymyxin B (INN)
    D01066 Polymyxin B sulfate (USP/INN)
    D00128 Bacitracin (JP19/USP/INN)
    D03047 Bacitracin methylenedisalicylate (USP)
    D03048 Bacitracin zinc (USP)
    D02927 Amphomycin (USAN)
    D10380 Surotomycin (USAN/INN)
    D11086 Polymyxin B and trimethoprim
  Peptide
    D04369 Gramicidin (JAN/USP/INN)
    D02230 Gramicidin S hydrochloride (JAN)
  Lipopeptide
    D01080 Daptomycin (JAN/USAN/INN)
Other antibacterials
  Mycolic acid biosynthesis inhibitor
    D00346 Isoniazid (JP19/USP/INN)
    D01501 Isoniazid calcium pyruvinate (JAN)
    D02002 Isoniazid sodium methanesulfonate hydrate (JAN)
    D09773 Isoniazid glucuronate sodium (JAN)
    D01195 Prothionamide (JP19)
    D00591 Ethionamide (JP19/USP/INN)
    D09785 Delamanid (JAN/USAN)
    D10722 Pretomanid (USAN/INN)
  Arabinosyltransferase inhibitor
    D07925 Ethambutol (INN)
    D00878 Ethambutol hydrochloride (JP19/USP)
  Membrane-bound ATP synthase inhibitor
    D09872 Bedaquiline (USAN/INN)
    D09873 Bedaquiline fumarate (JAN/USAN)
  Peptide deformylase inhibitor
    D10712 Lanopepden (USAN/INN)
    D10713 Lanopepden mesylate (USAN)
  Monoclonal antibody
    D05706 Raxibacumab (USAN/INN)
    D05126 Nebacumab (USAN/INN)
    D10453 Bezlotoxumab (USAN/INN)
Bactericidal action
  Imidazole
    D00409 Metronidazole (JP19/USP/INN)
    D05016 Metronidazole hydrochloride (USAN)
    D05017 Metronidazole phosphate (USAN)
    D08214 Metronidazole benzoate (USP)
    D01426 Tinidazole (JP19/USP/INN)
    D05274 Ornidazole (USAN/INN)
  Hydantoin type nitrofuran
    D00439 Nitrofurantoin (JAN/USP/INN)
    D07243 Nifurtoinol (INN)
    D07998 Furazidin
  Adamantane
    D00393 Methenamine (USP/INN)
    D00855 Methenamine hippurate (JAN/USP)
    D00856 Methenamine mandelate (USP)
    D08199 Methenamine sulfosalicylate
  Pyrazinamide
    D00144 Pyrazinamide (JP19/USP/INN)
    D07248 Morinamide (INN)
  5-Nitrofurans
    D07111 Nifuroxazide (INN)
    D07251 Nifurzide (INN)
    D00862 Nitrofurazone (USP)
    D01050 Nifuratel (USAN)
    D00830 Furazolidone (USP/INN)
    D04274 Furazolium chloride (USAN/INN)
    D04275 Furazolium tartrate (USAN)
    D02510 Furaltadone (INN)
    D02511 Furalazine (prop.INN)
    D02513 Nifurpirinol (USAN)
    D02514 Nifuradene (USAN/INN)
    D02538 Sodium nifurstyrenate
    D04714 Levofuraltadone (USAN/INN)
    D05159 Nifuraldezone (USAN/INN)
    D05160 Nifuratrone (USAN/INN)
    D05161 Nifurdazil (USAN/INN)
    D05162 Nifurimide (USAN)
    D05164 Nifurquinazol (USAN/INN)
    D05167 Nifurthiazole (USAN/INN)
  Quaternary ammonium compound
    D01575 Dequalinium chloride (JAN/INN)
    D09802 Dequalinium salicylate (JAN)
    Domiphen
    D01588 Domiphen bromide (JAN/USAN/INN)
    D07666 Cetylpyridinium (DCF)
    D01062 Cetylpyridinium chloride (USP)
  Silver compound
    D01730 Silver nitrate (JP19/USP)
    D05840 Silver nitrate, toughened (USP)

[Antifungals]
Ergosterol biosynthesis inhibitor
  Imidazole
    D00416 Miconazole (JP19/USP/INN)
    D00882 Miconazole nitrate (JP19/USP)
    D00351 Ketoconazole (JP19/USP)
    D00282 Clotrimazole (JP19/USP/INN)
    D03936 Econazole (USAN/INN)
    D00881 Econazole nitrate (JAN/USP)
    D02557 Chlormidazole (INN)
    D07676 Chlormidazole hydrochloride
    D04624 Isoconazole (USAN/INN)
    D01480 Isoconazole nitrate (JAN)
    D00372 Thiabendazole (USP)
    D00890 Tioconazole (JAN/USP/INN)
    D08535 Sulconazole (INN)
    D00886 Sulconazole nitrate (JAN/USP)
    D01775 Bifonazole (JP19/USAN/INN)
    D08313 Oxiconazole (INN)
    D00885 Oxiconazole nitrate (JAN/USAN)
    D02582 Fenticonazole (INN)
    D02583 Fenticonazole nitrate (USAN)
    D08296 Omoconazole (INN)
    D01664 Omoconazole nitrate (JAN/USAN)
    D06883 Sertaconazole (INN)
    D08510 Sertaconazole nitrate
    D07193 Flutrimazole (INN)
    D07882 Eberconazole (INN)
    D07884 Eberconazole nitrate
    D01980 Luliconazole (JAN/USAN/INN)
    D07598 Butoconazole (INN)
    D00880 Butoconazole nitrate (USP)
    D07752 Croconazole (INN)
    D02169 Croconazole hydrochloride (JP19)
    D01092 Lanoconazole (JP19/INN)
    D01620 Neticonazole hydrochloride (JAN)
    D02584 Aliconazole (INN)
    D03526 Cisconazole (USAN/INN)
    D03883 Doconazole (USAN/INN)
    D03997 Enilconazole (USAN/INN)
    D05268 Orconazole nitrate (USAN)
    D05367 Parconazole hydrochloride (USAN)
    D06373 Zinoconazole hydrochloride (USAN)
    D10300 Clotrimazole and betamethasone
  Triazole
    D00322 Fluconazole (JP19/USP/INN)
    D01429 Fosfluconazole (JAN/INN)
    D00350 Itraconazole (JP19/USP)
    D00578 Voriconazole (JP19/USP/INN)
    D02555 Posaconazole (JAN/USAN/INN)
    D10750 Isavuconazole (INN)
    D11785 Oteseconazole (USAN/INN)
    D10021 Efinaconazole (JAN/USAN/INN)
    D02556 Ravuconazole (prop.INN)
    D10762 Fosravuconazole L-lysine ethanolate (JAN)
    D00888 Terconazole (USP/INN)
    D02585 Vibunazole
    D02586 Alteconazole (INN)
    D03023 Azaconazole (USAN/INN)
    D05800 Saperconazole (USAN/INN)
    D06630 Pramiconazole (USAN/INN)
    D09702 Albaconazole (USAN/INN)
    D10643 Isavuconazonium sulfate (JAN/USAN)
    D10644 Isavuconazonium (USAN)
  Other ergosterol biosynthesis inhibitor
    D02923 Amorolfine (USAN/INN)
    D01720 Amorolfine hydrochloride (JAN)
    D00381 Tolnaftate (JP19/USP/INN)
    D01384 Tolciclate (JAN/USAN/INN)
    D01550 Liranaftate (JAN/INN)
    D02375 Terbinafine (USAN/INN)
    D02219 Terbinafine hydrochloride (JP19/USP)
    D08245 Naftifine (INN)
    D00883 Naftifine hydrochloride (USP)
    D07596 Butenafine (INN)
    D01093 Butenafine hydrochloride (JP19/USAN)
Cell membrane function inhibitor
  Polyene macrolide
    D00202 Nystatin (JP19/USP/INN)
    D00203 Amphotericin B (JP19/USP/INN)
    D00884 Natamycin (USP/INN)
    D02143 Trichomycin (JP19)
    D01458 Variotin (JAN)
    D04921 Mepartricin (USAN/INN)
    D01829 Pentamycin (JAN)
    D10299 Nystatin and triamcinolone acetonide
  Echinocandin
    D07626 Caspofungin (INN)
    D02501 Caspofungin acetate (JAN/USAN)
    D08218 Micafungin (INN)
    D02465 Micafungin sodium (JAN/USAN)
    D11010 Micafungin sodium hydrate (JAN)
    D03211 Anidulafungin (USAN)
    D11197 Rezafungin (USAN/INN)
    D11198 Rezafungin acetate (USAN)
    D03500 Cilofungin (USAN/INN)
Nucleic acid synthesis inhibitor
  Fluoropyrimidine
    D00323 Flucytosine (JP19/USP/INN)
  Other nucleic acid synthesis inhibitor
    D12505 Olorofim (JAN/USAN/INN)
Mitosis inhibitor
  Griseofulvin
    D00209 Griseofulvin (JAN/USP/INN)

[Antiparasitics]
Antmalarials
  Aminoquinoline
    D02366 Chloroquine (USP/INN)
    D02125 Chloroquine phosphate (USP)
    D03469 Chloroquine hydrochloride (USP)
    D07680 Chloroquine sulfate
    D08050 Hydroxychloroquine (INN)
    D02114 Hydroxychloroquine sulfate (JAN/USP)
    D08420 Primaquine (INN)
    D02126 Primaquine phosphate (JAN/USP)
    D02922 Amodiaquine (USP/INN)
    D02466 Amodiaquine hydrochloride (USP)
    D10490 Tafenoquine (USAN)
    D10670 Tafenoquine succinate (USAN)
    D12740 Cabamiquine (USAN/INN)
    D13090 Piperaquine (USAN)
    D13091 Piperaquine phosphate (USAN)
  Biguanide
    D08428 Proguanil (INN)
    D02487 Proguanil hydrochloride (JAN/USP)
    D02387 Cycloguanil pamoate (USAN)
    D02472 Atovaquone and proguanil hydrochloride
  Methanolquinoline
    D08460 Quinine (BAN)
    D01663 Quinine ethylcarbonate (JP19)
    D02261 Quinine hydrochloride hydrate (JP19)
    D02262 Quinine sulfate (USP)
    D05681 Quinine ascorbate (USAN)
    D08461 Quinine dihydrochloride
    D04895 Mefloquine (USAN/INN)
    D00831 Mefloquine hydrochloride (JP19/USP)
  Diaminopyrimidine
    D00488 Pyrimethamine (JAN/USP/INN)
    D02448 Pyrimethamine and sulfadoxine
  Artemisinin and derivatives
    D02481 Artemisinin (INN)
    D02483 Artemether (JAN/USAN/INN)
    D02482 Artesunate (USAN)
    D07361 Artemotil (INN)
    D07362 Artenimol (USAN/INN)
    D02484 Artemether and lumefantrine
  Other antimalarials
    D08033 Halofantrine (INN)
    D02485 Halofantrine hydrochloride (USAN)
    D13144 Ganaplacide (USAN/INN)
    D13145 Ganaplacide phosphate (USAN)
Agents against Leishmaniasis and Trypanosomiasis
  Nitroimidazole derivatives
    D02489 Benznidazole (USAN/INN)
    D11252 Fexinidazole (USAN/INN)
  Antimony compounds
    D02491 Meglumine antimonate
    D00582 Sodium stibogluconate (INN)
  Nitrofuran derivatives
    D00833 Nifurtimox (USAN/INN)
    D00862 Nitrofurazone (USP)
  Arsenic compounds
    D00832 Melarsoprol (INN)
    D07110 Acetarsol (INN)
  Others
    D00834 Pentamidine isethionate (USP)
    D00808 Suramin hexasodium (USAN)
    D07883 Eflornithine (INN)
    D00829 Eflornithine hydrochloride (USAN)
    D02494 Miltefosine (INN)
Agents against Amebiasis and other antiprotozoals
  Hydroxyquinoline derivatives
    D00581 Iodoquinol (USP)
    D07109 Broxyquinoline (INN)
    D03538 Clioquinol (USP/INN)
    D07208 Chlorquinaldol (INN)
    D07351 Tilbroquinol (INN)
  Nitroimidazole derivatives
    D00409 Metronidazole (JP19/USP/INN)
    D05016 Metronidazole hydrochloride (USAN)
    D05017 Metronidazole phosphate (USAN)
    D08214 Metronidazole benzoate (USP)
    D01426 Tinidazole (JP19/USP/INN)
    D05274 Ornidazole (USAN/INN)
    D03028 Azanidazole (USAN/INN)
    D07430 Propenidazole (INN)
    D07352 Nimorazole (INN)
    D07353 Secnidazole (USAN/INN)
  Dichloroacetamide derivatives
    D07844 Diloxanide (INN)
    D02480 Diloxanide furoate (USP)
    D07354 Clefamide (INN)
    D07355 Etofamide (INN)
    D06051 Teclozan (USAN/INN)
  Arsenic compounds
    D07356 Arsthinol (INN)
    D07357 Difetarsone (INN)
    D07358 Glycobiarsol (INN)
  Others
    D07438 Chiniofon (INN)
    D03985 Emetine hydrochloride (USP)
    D07359 Phanquinone (INN)
    D08179 Mepacrine (INN)
    D02548 Mepacrine dihydrochloride
    D00236 Atovaquone (JAN/USP/INN)
    D06238 Trimetrexate (USAN/INN)
    D06239 Trimetrexate glucuronate (USAN)
    D07360 Tenonitrozole (INN)
    D00828 Dehydroemetine (INN)
    D02486 Nitazoxanide (USAN/INN)
Antinematodal agents
  Benzimidazole derivatives
    D00368 Mebendazole (JAN/USP/INN)
    D00372 Thiabendazole (USP)
    D00134 Albendazole (JAN/USP/INN)
    D07106 Albendazole oxide (INN)
    D03623 Cyclobendazole (USAN)
    D04200 Flubendazole (USAN/INN)
    D04140 Fenbendazole (USP/INN)
  Piperazine and derivatives
    D00807 Piperazine (USP)
    D01393 Piperazine phosphate (USP)
    D02127 Piperazine citrate (USP)
    D02145 Piperazine adipate (JP19/USP)
    D05486 Piperazine edetate calcium (USAN/INN)
    D06224 Triclofenol piperazine (USAN/INN)
    D08381 Piperazine hexahydrate
    D08551 Sultosilic acid piperazine salt
    D09653 Piperazine dihydrochloride (USP)
    D07825 Diethylcarbamazine (INN)
    D00803 Diethylcarbamazine citrate (JP19/USP)
  Tetrahydropyrimidine derivatives
    D08451 Pyrantel (INN)
    D00486 Pyrantel pamoate (JP19/USP)
    D05657 Pyrantel tartrate (USP)
    D00806 Oxantel pamoate (USAN)
  Imidazothiazole derivatives
    D08114 Levamisole (INN)
    D00750 Levamisole hydrochloride (USP)
  Avermectines
    D00804 Ivermectin (JAN/USP/INN)
  Others
    D00489 Pyrvinium pamoate (JAN/USP)
    D05084 Moxidectin (USP/INN)
Antitrematodal agents
  Quinoline derivatives and related substances
    D00471 Praziquantel (JAN/USP/INN)
    D12741 Arpraziquantel (INN)
    D00460 Oxamniquine (USAN/INN)
  Organophosphorous compounds
    D00805 Metrifonate (USP/INN)
  Others
    D00802 Bithionol (JAN/INN)
    D03135 Bithionolate sodium (USAN)
    D05170 Niridazole (USAN/INN)
    D07363 Stibophen (NF XIV)
    D07364 Triclabendazole (USAN/INN)
Anticestodal agents
  Salicylic acid derivatives
    D00436 Niclosamide (USAN/INN)
  Others
    D07365 Desaspidin (INN)
Antimite agents
  GABA-gated chloride channel inhibitor
    D11212 Lotilaner (USAN/INN)
